One subsystem of Curated model of A. baumannii ATCC 19606 (BioModels MODEL2406250008), a genome-scale metabolic model of Acinetobacter baumannii ATCC 19606 = CIP 70.34 = JCM 6841: 1 reaction and 9 genes.

reaction | equation | compartment | EC | gene rule | PMID
4-glutathionyl cyclophosphamide hydrolase | Glutathione + Aldophosphamide ⇌ H2O + 4-Glutathionyl cyclophosphamide | cytoplasm | 2.5.1.18 | PROKKA_03448 and PROKKA_02555 and PROKKA_01358 and PROKKA_00724 and PROKKA_00549 and PROKKA_00967 and PROKKA_01742 and PROKKA_03186 and PROKKA_03454 | -

Genes: PROKKA_03448, PROKKA_02555, PROKKA_01358, PROKKA_00724, PROKKA_00549, PROKKA_00967, PROKKA_01742, PROKKA_03186, PROKKA_03454

Subsystem: Drug metabolism - cytochrome P450